ZNF295 protein (gene ZNF295, UniProt A2VDQ3, BMDBP02484)

Organism: Bos taurus
Type: enzyme
General function: Involved in protein binding

Associated metabolites:
Zinc